ALA metabolic pathway of cucumber under NaCl stress
5-Aminolevulinic Acid (ALA) Alleviated Salinity Stress in Cucumber Seedlings by Enhancing Chlorophyll Synthesis Pathway. Yue Wu, et al. Front Plant Sci. 2018;9:635. PMC5962685, F8

Regulation manners among ALA metabolic pathway of cucumber under NaCl stress. The metabolic pathway downstream of ALA in higher plants can mainly fall into Fe-branch and Mg-branch, for heme biosynthesis and chlorophyll biosynthesis, respectively. Results showed that (1) Fe-branch was enhanced under salt stress to form more heme, this could be conjectured as an adaptive or against response in plants; (2) The accumulation of heme under stress condition feed-back inhibited the biosynthesis and metabolic of endogenous ALA; (3) Application of exogenous ALA under stress enhanced the Mg-branch to produce more chlorophyll and kept the Fe-branch enhanced at the same time.

Text mining of the figure suggests these Homo sapiens genes: WAS, POR, CHIA
